C1c-C1d:*-O1a:C1a+C1b+C2b-C1a+C1b+C3b; C2b-C3b:*-*:C1c+N2b-C1d+N3a; N2b-N3a:O1b-*:C2b-C3b
KEGG reaction class RC03031 (atom-type changes at the reaction centre, the different atoms and the matched atoms)

[Substrate-product pairs]
* (2R)-2-Hydroxy-2-methylbutanenitrile / (E)-2-Methylbutanal oxime
* (2R)-2-Hydroxy-2-methylbutanenitrile / (Z)-2-Methylbutanal oxime

[Reactions]
* (Z)-2-Methylbutanal oxime + NADPH + H+ + Oxygen <=> (2R)-2-Hydroxy-2-methylbutanenitrile + NADP+ + 2 H2O (R10036)
* (E)-2-Methylbutanal oxime + [Reduced NADPH---hemoprotein reductase] + Oxygen <=> (2R)-2-Hydroxy-2-methylbutanenitrile + [Oxidized NADPH---hemoprotein reductase] + 2 H2O (R11597)

[Pathways]
* Cyanoamino acid metabolism (rn00460)
